Pathway: L-valine biosynthesis
Organism: Rhizobium etli (strain CIAT 652)

Class: Amino-acid biosynthesis

Sub-pathway: L-valine from pyruvate
Step 2 of 4: Ketol-acid reductoisomerase (NADP(+)), gene ilvC (RHECIAT_CH0002884), UniProt B3PT89, EC 1.1.1.86
  (2R)-2,3-dihydroxy-3-methylbutanoate + NADP(+) = (2S)-2-acetolactate + NADPH + H(+) [RHEA:22068]
  (2R,3R)-2,3-dihydroxy-3-methylpentanoate + NADP(+) = (S)-2-ethyl-2-hydroxy-3-oxobutanoate + NADPH + H(+) [RHEA:13493]
  Cofactors: Mg(2+)
  Function: Involved in the biosynthesis of branched-chain amino acids (BCAA). Catalyzes an alkyl-migration followed by a ketol-acid reduction of (S)-2-acetolactate (S2AL) to yield (R)-2,3-dihydroxy-isovalerate. In the isomerase reaction, S2AL is rearranged via a Mg-dependent methyl migration to produce 3-hydroxy-3-methyl-2-ketobutyrate (HMKB). In the reductase reaction, this 2-ketoacid undergoes a metal-dependent reduction by NADPH to yield (R)-2,3-dihydroxy-isovalerate.
  Evidence for the pathway: by sequence model
Step 3 of 4: Dihydroxy-acid dehydratase, gene ilvD (RHECIAT_CH0001779), UniProt B3PWV1, EC 4.2.1.9
  (2R)-2,3-dihydroxy-3-methylbutanoate => 3-methyl-2-oxobutanoate + H2O [RHEA:24809]
  (2R,3R)-2,3-dihydroxy-3-methylpentanoate => (S)-3-methyl-2-oxopentanoate + H2O [RHEA:27694]
  Cofactors: [2Fe-2S] cluster, Mg(2+)
  Evidence for the pathway: by sequence model
